A biosynthetic gene cluster
Organism: Streptomyces sp. (NCBI taxon 1931)
Biosynthetic class: PKS
Locus: MT239445.1, positions 1-103658
Annotation: completeness unknown, quality questionable.

Genes, in cluster order
QLG04850.1 (171 aa, - strand): Rieske (2Fe-2S) protein
pulU (QLG04851.1; 539 aa, + strand): PulU. predicted role: transport
QLG04852.1 (392 aa, - strand): Serine/threonine-protein phosphatase. predicted role: other
pulV (QLG04853.1; 662 aa, - strand): PulV. predicted role: regulatory
QLG04854.1 (235 aa, + strand): Hypothetical protein
pulW (QLG04855.1; 238 aa, + strand): PulW
QLG04856.1 (312 aa, - strand): NAD-dependent protein deacetylase
QLG04857.1 (260 aa, - strand): Alpha/beta hydrolase
pulX (QLG04858.1; 164 aa, - strand): PulX. predicted role: regulatory
QLG04859.1 (443 aa, + strand): Hydrolase
QLG04860.1 (175 aa, - strand): Hypothetical protein
QLG04861.1 (459 aa, + strand): Hypothetical protein
pulA (QLG04862.1; 266 aa, - strand): PulA. predicted role: biosynthetic, additional
pulB (QLG04863.1; 309 aa, + strand): PulB. predicted role: biosynthetic, additional; domain order NAD_binding_4
pulC (QLG04864.1; 689 aa, - strand): PulC. predicted role: biosynthetic, additional; domain order ECH
pulD (QLG04865.1; 396 aa, - strand): PulD. predicted role: biosynthetic, additional; domains p450
pulE (QLG04866.1; 9313 aa, + strand): PulE. predicted role: biosynthetic; domain order PKS_KS(Trans-AT-KS) - Trans-AT_docking - PP-binding - PKS_KS(Trans-AT-KS) - Trans-AT_docking - PKS_KR - PKS_PP - PKS_KS(Trans-AT-KS) - Trans-AT_docking - PKS_DH2 - PKS_PP - PKS_KS(Trans-AT-KS) - Trans-AT_docking - PKS_DH2 - PKS_KR - PKS_PP - PKS_KS(Trans-AT-KS) - Trans-AT_docking - PKS_KR - PP-binding - PKS_KS(Trans-AT-KS) - Trans-AT_docking - cMT - PKS_PP - PKS_KS(Trans-AT-KS) - Trans-AT_docking - PKS_KR - cMT - PKS_PP - PKS_KS(Trans-AT-KS) - Trans-AT_docking
pulF (QLG04867.1; 4571 aa, + strand): PulF. predicted role: biosynthetic; domain order PKS_KR - PKS_PP - PKS_KS(Trans-AT-KS) - Trans-AT_docking - PKS_DH2 - PKS_PP - PKS_KS(Trans-AT-KS) - Trans-AT_docking - PKS_DH2 - PKS_KR - PKS_PP - PKS_KS(Trans-AT-KS) - Trans-AT_docking - PKS_DH2 - PKS_KR
pulG (QLG04868.1; 5885 aa, + strand): PulG. predicted role: biosynthetic; domain order PKS_PP - PKS_KS(Trans-AT-KS) - Trans-AT_docking - PKS_KR - PKS_PP - PKS_KS(Trans-AT-KS) - Trans-AT_docking - ACP_beta - ACP_beta - PKS_KS(Trans-AT-KS) - Trans-AT_docking - PKS_DH2 - PKS_KR - PKS_PP - PKS_KS(Trans-AT-KS) - Trans-AT_docking - ACP_beta - ACP_beta - PKS_KS(Trans-AT-KS) - Trans-AT_docking - PKS_KR
pulH (QLG04869.1; 3090 aa, + strand): PulH. predicted role: biosynthetic; domain order cMT - PKS_PP - PKS_KS(Trans-AT-KS) - Trans-AT_docking - PKS_DH2 - PKS_KR - ACP - PKS_KS(Trans-AT-KS) - Trans-AT_docking - PP-binding - Thioesterase
pulI (QLG04870.1; 358 aa, + strand): PulI. predicted role: biosynthetic; domain order PKS_AT
pulJ (QLG04871.1; 420 aa, + strand): PulJ. predicted role: biosynthetic, additional
pulK (QLG04872.1; 261 aa, + strand): PulK. predicted role: biosynthetic, additional; domain order ECH
pulL (QLG04873.1; 250 aa, + strand): PulL. predicted role: biosynthetic, additional; domain order ECH
pulM (QLG04874.1; 81 aa, + strand): PulM. predicted role: biosynthetic, additional; domain order PP-binding
pulN (QLG04875.1; 414 aa, + strand): PulN. predicted role: biosynthetic; domain order PKS_KS(Enediyne-KS)
pulO (QLG04876.1; 325 aa, + strand): PulO. predicted role: biosynthetic; domain order PKS_AT
pulP (QLG04877.1; 406 aa, + strand): PulP. predicted role: biosynthetic, additional; domains p450
pulQ (QLG04878.1; 422 aa, - strand): PulQ. predicted role: biosynthetic, additional; domains MGT
pulR (QLG04879.1; 302 aa, + strand): PulR. predicted role: biosynthetic, additional; domain order oMT
pulS (QLG04880.1; 322 aa, - strand): PulS. predicted role: biosynthetic, additional; domains RmlD_sub_bind
pulT (QLG04881.1; 352 aa, + strand): PulT
QLG04882.1 (260 aa, + strand): Hypothetical protein
pulY (QLG04883.1; 345 aa, + strand): PulY. predicted role: regulatory
QLG04884.1 (216 aa, + strand): Nucleotidyltransferase domain-containing protein

References: PMID 32628027, doi:10.1021/acs.orglett.0c01249

This cluster makes pulvomycin B, pulvomycin C, pulvomycin D (MIBiG BGC0002374).

Compounds
pulvomycin B: SMILES CO[C@@H]1[C@H](O)[C@@H](OC)[C@H](O[C@@H](C)[C@@H](O)/C=C/C=C/C=C/C(=O)[C@@H](C)[C@@H](O)[C@H](C)[C@@H]2C/C=C/C=C/C=C/[C@H](O)C(=O)/C(C)=C/C=C/C(C)=C/C=C(\C)[C@@H](O)CC(=O)O2)O[C@@H]1C; database ids npatlas:NPA032313
pulvomycin C: SMILES CO[C@@H]1[C@H](O)[C@@H](OC)[C@H](O[C@@H](C)[C@@H](O)/C=C/C=C/C=C/C(=O)[C@@H](C)[C@@H](O)[C@H](C)[C@@H]2C/C=C/C=C/C=C/[C@H](O)C(=O)/C(C)=C/C=C/C(C)=C\C=C(/C)[C@@H](O)CC(=O)O2)O[C@@H]1C; database ids npatlas:NPA032312
pulvomycin D: SMILES CO[C@@H]1[C@H](O)[C@@H](OC)[C@H](O[C@@H](C)[C@@H](O)/C=C/C=C/C=C/C(=O)[C@@H](C)[C@@H](O)[C@H](C)[C@@H]2C/C=C/C=C/C=C/C(=O)C(=O)/C(C)=C/C=C/C(C)=C\[C@@H](O)/C(C)=C\CC(=O)O2)O[C@@H]1C; database ids npatlas:NPA032314